MNXR185260: reaction in the MetaNetX namespace

Reaction: UDP + urolithin A 8-O-glucuronide = UDP-alpha-D-glucuronate + Urolithin A
Mass and charge balanced.
Compounds:
- UDP (MNXM1102128; chebi:58223), C9H11N2O12P2, charge -3, SMILES O=C1C=CN([C@@H]2O[C@H](COP(=O)([O-])OP(=O)([O-])[O-])[C@@H](O)[C@H]2O)C(=O)N1
- urolithin A 8-O-glucuronide (MNXM728485; chebi:89554), C19H16O10, charge 0, SMILES O=C1OC2=C(C=CC(O)=C2)C2=C1C=C(O[C@@H]1O[C@H](C(=O)O)[C@@H](O)[C@H](O)[C@H]1O)C=C2
- UDP-alpha-D-glucuronate (MNXM1104890; chebi:58052), C15H19N2O18P2, charge -3, SMILES O=C1C=CN([C@@H]2O[C@H](COP(=O)([O-])OP(=O)([O-])O[C@H]3O[C@H](C(=O)[O-])[C@@H](O)[C@H](O)[C@H]3O)[C@@H](O)[C@H]2O)C(=O)N1
- Urolithin A (MNXM88594; chebi:168442), C13H8O4, charge 0, SMILES O=C1OC2=C(C=CC(O)=C2)C2=C1C=C(O)C=C2
EC numbers: 2.4.1

The same reaction in each source database:
- MetaCyc RXN-19228: UDP-alpha-D-glucuronate + urolithin A => UDP + urolithin A 8-O-glucuronide + H+
- ModelSEED rxn43603: UDPglucuronate + 3,8-dihydroxy-urolithin = UDP + urolithin A 8-O-glucuronide
